BfrR regulon
Bifidobacterium angulatum DSM 20098, RegPrecise 3

Biological process: Fructooligosaccharides utilization
Regulator family: LacI
Regulator locus tag: BIFANG_00834
Regulog: BfrR - Bifidobacteriaceae
Regulator type: Transcription factor
Size: 6 genes in 1 operons
Method: comparative genomics reconstruction; positions are relative to the first gene's start codon

Regulated operons:
- bfrB-bfrC-bfrD-PF04854-bfrR-bfrA. Sites: TGGAATAATCGTTTAACGTT at -140 (score 5.6); GACATTAAACGATTAACGAT at -119 (score 4.9). Genes: bfrB (BIFANG_00830): Putative fructooligosaccharide ABC transporter, substrate-binding component; bfrC (BIFANG_00831): Putative fructooligosaccharide ABC transporter, permease component 1; bfrD (BIFANG_00832): Putative fructooligosaccharide ABC transporter, permease component 2; PF04854 (BIFANG_00833): Predicted integral membrane protein, DUF624; bfrR (BIFANG_00834): Putative transcriptional regulator of fructooligosaccharide utilization, LacI-family; bfrA (BIFANG_00835): Beta-fructosidase (EC 3.2.1.26).
